Ortholog: integrator complex subunit 9
KEGG ortholog K13146
Symbol: INTS9

Functional classification
- KEGG Orthology (KO) > Brite Hierarchies > Protein families: genetic information processing > Spliceosome
- Spliceosome > Other splicing related proteins > Proteins involved in snRNP biogenesis > Integrator complex

Genes in model organisms
- Homo sapiens (human): INTS9
- Mus musculus (house mouse): Ints9
- Drosophila melanogaster (fruit fly): IntS9
- Caenorhabditis elegans (nematode): ints-9
- Arabidopsis thaliana (thale cress): AT3G07530
- Rattus norvegicus (rat): Ints9
- Danio rerio (zebrafish): ints9
- Oryza sativa japonica (Japanese rice): 4332221

References
- Albrecht TR and Wagner EJ. snRNA 3' end formation requires heterodimeric association of integrator subunits. Mol Cell Biol 32:1112-23 (2012) doi:10.1128/MCB.06511-11
